Automatic matches of the figure's words to Homo sapiens gene names (unchecked): AHR, AIP, ARNT, AHRR, CYP1B1, CYP1A2

Caption: The aryl hydrocarbon receptor (AhR) signaling pathway.
Paper: New Treatments in Renal Cancer: The AhR Ligands. Boris Itkin, et al. Int J Mol Sci. 2020 May;21(10):3551. PMC7279047, F1
Pathway figure: Aryl hydrocarbon receptor (AhR) signaling pathway
